Ortholog: trimethylamine corrinoid protein
KEGG ortholog K14084
Symbol: mttC

Reactions catalysed:
Trimethylamine + Coenzyme M <=> 2-(Methylthio)ethanesulfonate + Dimethylamine (R09124)

Pathways:
Methane metabolism (map00680)
Metabolic pathways (map01100)
Microbial metabolism in diverse environments (map01120)
Carbon metabolism (map01200)

Modules:
Methanogenesis, methylamine/dimethylamine/trimethylamine => methane (M00563)

Cross-references:
COG: COG5012

References:
Pritchett MA and Metcalf WW. Genetic, physiological and biochemical characterization of multiple methanol methyltransferase isozymes in Methanosarcina acetivorans C2A. Mol Microbiol 56:1183-94 (2005) doi:10.1111/j.1365-2958.2005.04616.x
Paul L et al. The trimethylamine methyltransferase gene and multiple dimethylamine methyltransferase genes of Methanosarcina barkeri contain in-frame and read-through amber codons. J Bacteriol 182:2520-9 (2000) doi:10.1128/JB.182.9.2520-2529.2000
